# MMP12
Organism: Homo sapiens

Complexes listed under this subunit:
1. MMP12 x2 [PDB; PDB:1os2, PDB:2wo8, PDB:5i2z, PDB:4h84, PDB:6ela, PDB:1os9, PDB:5i0l, PDB:2w0d]